1,4-dihydroxy-2-naphthoate biosynthesis in Staphylococcus aureus (strain NCTC 8325 / PS 47)

Class: Quinol/quinone metabolism

Sub-pathway: 1,4-dihydroxy-2-naphthoate from chorismate
Step 2 of 7: 2-succinyl-5-enolpyruvyl-6-hydroxy-3-cyclohexene-1-carboxylate synthase, gene menD (SAOUHSC_00983), UniProt Q2FZL7, EC 2.2.1.9
  isochorismate + 2-oxoglutarate + H(+) = 5-enolpyruvoyl-6-hydroxy-2-succinyl-cyclohex-3-ene-1-carboxylate + CO2 [RHEA:25593]
  Cofactors: Mg(2+), Mn(2+), thiamine diphosphate
  Function: Catalyzes the thiamine diphosphate-dependent decarboxylation of 2-oxoglutarate and the subsequent addition of the resulting succinic semialdehyde-thiamine pyrophosphate anion to isochorismate to yield 2-succinyl-5-enolpyruvyl-6-hydroxy-3-cyclohexene-1-carboxylate (SEPHCHC).
  Evidence for the pathway: by sequence model
Step 5 of 7: 2-succinylbenzoate--CoA ligase, gene menE (SAOUHSC_01916), UniProt Q2G2V3, EC 6.2.1.26
  2-succinylbenzoate + ATP + CoA = 2-succinylbenzoyl-CoA + AMP + diphosphate [RHEA:17009]
  Function: Converts 2-succinylbenzoate (OSB) to 2-succinylbenzoyl-CoA (OSB-CoA).
  Evidence for the pathway: by sequence model
